Pathway: N-acetylmuramate degradation
Organism: Shigella boydii serotype 18 (strain CDC 3083-94 / BS512)

Class: Amino-sugar metabolism

Member: N-acetylmuramic acid 6-phosphate etherase, gene murQ (SbBS512_E2800), UniProt B2TX17, EC 4.2.1.126
  N-acetyl-D-muramate 6-phosphate + H2O = N-acetyl-D-glucosamine 6-phosphate + (R)-lactate [RHEA:26410]
  Function: Specifically catalyzes the cleavage of the D-lactyl ether substituent of MurNAc 6-phosphate, producing GlcNAc 6-phosphate and D-lactate. Together with AnmK, is also required for the utilization of anhydro-N-acetylmuramic acid (anhMurNAc) either imported from the medium or derived from its own cell wall murein, and thus plays a role in cell wall recycling.
  Evidence for the pathway: by sequence model
Regulator: HTH-type transcriptional regulator MurR, gene murR (SbBS512_E2799), UniProt B2TX16
  Function: Represses the expression of the murPQ operon involved in the uptake and degradation of N-acetylmuramic acid (MurNAc). Binds to two adjacent inverted repeats within the operator region. MurNAc 6-phosphate, the substrate of MurQ, is the specific inducer that weakens binding of MurR to the operator.
